Receptor: IL12RB1+IL12RB2
Organism: Homo sapiens

Ligands in cell-cell communication lists:
IL12A+IL12B: listed by CellChatDB (via LIANA), CellChatDB v2, CellPhoneDB (via LIANA), CellPhoneDB v5, ICELLNET (via LIANA), ICELLNET v2, LIANA consensus, OmniPath ligrecextra; IL12 signalling; secreted signaling; Signaling by Interleukin; ligand-receptor; Cytokine: type 1; PMID 26918147, 9143707
IL12B (Interleukin-12 subunit beta): listed by Cellinker (via LIANA)